MNXR157918: Glucuronidation of thiomethyl-acetaminophen conjugate in hepatocytes

Reaction: Glucuronide-thiomethyl-acetaminophen conjugate (MNXM1093077) + UDP (MNXM1102128) = UDP-alpha-D-glucuronate (MNXM1104890) + Thiomethyl-conjugate-acetaminophen (MNXM744920)
Not balanced or not checked.
Compounds:
- Glucuronide-thiomethyl-acetaminophen conjugate (MNXM1093077; biggM:gtacmp)
- UDP (MNXM1102128; chebi:58223), C9H11N2O12P2, charge -3, SMILES O=C1C=CN([C@@H]2O[C@H](COP(=O)([O-])OP(=O)([O-])[O-])[C@@H](O)[C@H]2O)C(=O)N1
- UDP-alpha-D-glucuronate (MNXM1104890; chebi:58052), C15H19N2O18P2, charge -3, SMILES O=C1C=CN([C@@H]2O[C@H](COP(=O)([O-])OP(=O)([O-])O[C@H]3O[C@H](C(=O)[O-])[C@@H](O)[C@H](O)[C@H]3O)[C@@H](O)[C@H]2O)C(=O)N1
- Thiomethyl-conjugate-acetaminophen (MNXM744920; biggM:tmacmp), C9H11NO2S, charge 0, SMILES CSC1=C(O)C=CC(NC(C)=O)=C1

The same reaction in each source database:
- BiGG GTACMPhr (Glucuronidation of thiomethyl-acetaminophen conjugate in hepatocytes): H+ + UDP C9H11N2O12P2 + Glucuronide-thiomethyl-acetaminophen conjugate = UDP-D-glucuronate + Thiomethyl-conjugate-acetaminophen
